Text mining of the figure suggests these Homo sapiens genes: ROCK1, ACTB, ACTA1, RHOA, RAC2, CFL2, ACTA2, ACTC1, DSTN, CFL1, RASA1, SLC2A4RG, RAC1, ACTG2, RAC3, L1CAM, ACTG1, ROCK2, RHOG, LIMK1

Caption: p27 regulates cell migration. Depending on the cell-specific context, p27 can either promote or inhibit cell migration in a CDK-independent manner. (a) RhoA functions as a molecular switch that cycles between inactive GDP-bound and active GTP-bound states that are promoted by GTPase-activating proteins (GAPs) and guanine–nucleotide exchange factors (GEFs), respectively. Upon stimulation, GEFs activate RhoA which in turn activates ROCKs to phosphorylate LIMKs. Thus activated, LIMK then phosphorylates cofilin to inhibit its actin-depolymerizing function to stabilize actin stress fibers and focal adhesions. Cytoplasmic p27 inhibits this pathway by directly interacting with RhoA and preventing its activation by the Rho-GEFs, resulting in increased cell motility. Mitogenic signaling pathways and oncogenic kinases target p27 for cytoplasmic relocalization through phosphorylation of specific residues (indicated by yellow circles)—phosphorylation of S10 promotes nuclear export while phosphorylation of T157 and/or T198 impairs nuclear import. (b) In certain cell types, cytoplasmic p27 can promote Rac activation to stimulate filopodium formation and cell migration (c) In migrating cortical interneurons, sustained activation of RhoA in the absence of p27 results in elevated actomyosin contractions due to increased phosphorylation of myosin-II light chain (pMLC-II) by activated MLC kinase (MLCK). This deregulation contributes to defective nucleokinesis, neurite branching, and tangential migration. Cytoplasmic p27 fine-tunes the actomyosin contractions by inhibiting RhoA activation to correct this defect. (d) p27 is a microtubule (MT)-associated protein and it promotes MT-polymerization, thereby contributing to neurite extension during interneuron migration. (e) p27 controls MT dynamics in a stathmin-dependent manner. Sequestration of stathmin, a MT-destabilizing protein, by p27 blocks the tubulin-sequestration activity of the former resulting in increased MT polymerization and inhibition of migration.
Paper: The non-canonical functions of p27Kip1 in normal and tumor biology. Savitha S. Sharma, et al. Cell Cycle. 2016;15(9):1189-1201. PMC4889241, F2
Pathway figure: p27 regulates cell migration
